Pathway figure: A signaling pathway of c-Met for cell  scattering
Paper: Involvement of an SHP-2-Rho Small G Protein Pathway in Hepatocyte  Growth Factor/Scatter  Factor–induced Cell Scattering. Atsuko Kodama, et al. Mol Biol Cell. 2000 Aug;11(8):2565-2575. PMC14940, F10
Possible Homo sapiens genes, matched automatically to the figure's text: HGF, SF, GAB1, VAV2, RHO

Caption: A signaling pathway of c-Met for cell scattering.
